4-hydroxyphenylglycine
Rattus norvegicus, Comparative Toxicogenomics Database, MeSH C023010

Effects on cell and tissue processes:
- 4-hydroxyphenylglycine inhibits the reaction [Emulsions inhibits the reaction [Bupivacaine results in decreased cellular metabolic process]], in Myoblasts, Cardiac, Cell Line (PMID 35135371)
- 4-hydroxyphenylglycine results in decreased cellular metabolic process, in Myoblasts, Cardiac, Cell Line (PMID 35135371)
- 4-hydroxyphenylglycine inhibits the reaction [[Streptozocin affects creatinine metabolic process] which results in increased abundance of Creatinine], in Serum (PMID 35072544)
